EC 4.2.1.84: nitrile hydratase (BRENDA) (part 11 of 13)
Reaction: an aliphatic amide = A nitrile + H2O

Thermal stability (continued):
- 55 °C (10 min, nearly complete inactivation); Arthrobacter sp. [Asano 1982]
- 55 °C (20 min, about 90% loss of activity); Rhodococcus sp. [Kaakeh 1991]
- 55 °C (Tm value of subunit-fused wild-type nitrile hydratase is 54.5°C, Tm value of beta-subunit mutant enzyme T173Y is 55°C); Pseudomonas putida [Xia 2018]
- 55 °C (complete loss of activity); Agrobacterium tumefaciens [Kobayashi 1996]
- 56 °C (Tm value of beta-subunit mutant enzyme M150C is 56.2°C); Pseudomonas putida [Xia 2018]
- 58 °C (Tm value of beta-subunit mutant enzyme S189E); Pseudomonas putida [Xia 2018]
- 60 °C (stable in absence of either substrates or analogs); Bacillus sp. (in: Bacteria) [Pereira 1998]
- 60 °C (stable up to); Rhodococcus pyridinivorans [Kohyama 2006]
- 77 °C (identification of three hyperthermal sensitive regions in the beta-subunit of NHase-TH, referred to as region A1 (amino acids 211-231), A2 (amino acids 308-319) and A3 (amino acids 429-432) at heating stress); Rhodococcus ruber [Chen 2012]

Stability:
- active in acrylamide up to 60% w/v; Rhodococcus pyridinivorans [Precigou 2004]
- completely stabilized by 22 mM n-butyric acid; Pseudomonas chlororaphis [Nagasawa 1987b]
- immobilization and stabilization of a nitrile hydratase in the form of a cross-linked enzyme aggregate using ammonium sulfate as an aggregation agent followed by cross-linking with glutaraldehyde, method development and evaluation, overview. The stability of aggregated and immobilized enzyme is increased compared to enzyme in cell extract or whole cells; Rhodococcus sp. [van Pelt 2008]
- KH2PO4-NaOH and Tris-HCl buffer are tested at 28°C and pH 7.5. 20% NHase activity is lost after 18 h and is further decreasing. 73.5 h later, NHase activity in Tris-HCl is unchanged while in KH2PO4-NaOH abrupt decrease is observed.; Nocardia sp. [Wang 2006]
- loss of activity caused by storage at 0°C can be restored by irradiation with light of 370 nm; Corynebacterium sp. [Nakajima 1987]
- nitrile hydratase cross-linked enzyme aggregates are sensitive to water-immiscible organic solvents as well as to aldehydes and hydrogen cyanide, but are remarkably stable and show useful activity in acidic aqueous environments of pH 4-5; Nitriliruptor alkaliphilus [Van Pelt 2009]
- organic acids stabilize, stable for more than 1 month in 0.1 M HEPES/KOH, pH 7.2, with 44 mM n-butyric acid, n-valeric acid, isovaleric acid, isobutyric acid or n-caproic acid; Rhodococcus rhodochrous [Nagasawa 1991]
- potassium phosphate buffer has a negative effect on stability; Arthrobacter sp. [Asano 1982]
- purified mutant NHases are stored in the dark without n-butyric acid, before use, NHases are activated by light irradiation.; Rhodococcus sp. [Takarada 2006]
- residual activity levels after heat shock and acrylamide immersion increase by 2.9fold and 1.1fold, respectively in nitrile hydratase-chaperone GroEL2 chimera compared with the single nitrile hydratase control; Rhodococcus ruber [Chen 2018]
- the enzyme becomes more unstable as it becomes purer. Isovalerate, 30 mM, and caprylate stabilize effectively; Corynebacterium sp. [Tani 1989]
- the partially purified enzyme is stable in the presence of organic acids at higher temperatures; Rhodococcus erythropolis [Choi 2008]
- unstable when diluted, but completely stabilized with low-molecular organic acids such as n-butyric acid, n-valeric acid, propionic acid and acetic acid; Pseudomonas chlororaphis [Yamada 1996]

Storage:
- -20°C, 2 weeks, 90% residual activity, with addition of 8% glycerol, complete loss of activity within one week; Rhodococcus rhodochrous [Kashiwagi 2004]
- -20°C, 50% glycerol, 0.01 M HEPES/KOH buffer, pH 7.2, 22 mM n-butyric acid, stable for more than 2 months; Pseudomonas chlororaphis [Nagasawa 1987b]
- -20°C, pH 7.0, 50% glycerol, stable for at least 40 days, 40% loss of activity after 6 months; Arthrobacter sp. [Asano 1982]
- -40ºC, pH 7.2, 40 mM butyric acid, stable; Comamonas testosteroni [Stevens 2003]
- -80°C, stable for weeks; Bacillus sp. (in: Bacteria) [Tsekoa 2004]
- 0°C, pH 7.0, 50% loss of activity after 40 days; Arthrobacter sp. [Asano 1982]
- 4°C, purified recombinant wild-type enzyme, retains complete activity for 1 year, and the catalytic center does not change as confimed by analysis of the crystal structure; Pseudonocardia thermophila [Miyanaga 2004]
- 4°C, stable for weeks; Bacillus sp. (in: Bacteria) [Tsekoa 2004]
- 4°C, Tris-HCl buffer pH 7.2; Nocardia sp. [Wang 2006]
- organic acids stabilize, stable for more than 1 month in 0.1 M HEPES/KOH, pH 7.2, with 44 mM n-butyric acid, n-valeric acid, isovaleric acid, isobutyric acid or n-caproic acid; Rhodococcus rhodochrous [Nagasawa 1991]

Oxidation stability:
- The enzyme is strongly inhibited by oxidizing agents like H2O2, ammonium persulfate and N-bromosuccinimide.; Rhodococcus sp. [Song 2007b]

Organic solvents:
- the soluble enzyme is not influenced by n-hexane, cyclohexane, toluene, benzene, ethyl acetate, and propanol; Aeribacillus pallidus [Chiyanzu 2010]
- 1,4-dioxane (the soluble enzyme shows about 80% relative activity in the presence of 1,4-dioxane); Aeribacillus pallidus [Chiyanzu 2010]
- Acetone (the soluble enzyme shows about 35% relative activity in the presence of acetone); Aeribacillus pallidus [Chiyanzu 2010]
- chloroform (the soluble enzyme shows about 70% relative activity in the presence of chloroform); Aeribacillus pallidus [Chiyanzu 2010]
- dichloromethane (the soluble enzyme shows about 80% relative activity in the presence of dichloromethane); Aeribacillus pallidus [Chiyanzu 2010]
- dimethylformamide (30% v/v, no residual activity); Rhodococcus rhodochrous [Kashiwagi 2004]
- Ethanol (the soluble enzyme shows about 60% relative activity in the presence of ethanol); Aeribacillus pallidus [Chiyanzu 2010]
- formaldehyde dichloromethane (the soluble enzyme shows about 20% relative activity in the presence of formaldehyde); Aeribacillus pallidus [Chiyanzu 2010]
- Methanol (the soluble enzyme shows about 70% relative activity in the presence of methanol); Aeribacillus pallidus [Chiyanzu 2010]
- tetrahydrofuran (the soluble enzyme shows about 40% relative activity in the presence of tetrahydrofuran); Aeribacillus pallidus [Chiyanzu 2010]

Crystal structure:
- analysis of structure PDB ID 1IRE; Pseudonocardia thermophila [Zhang 2013]
- analysis of structure PDB ID 2QDY; Rhodococcus erythropolis [Zhang 2013]
- analysis of the crystal structure of inactive NHase, overview; Rhodococcus sp. [Kubiak 2008]
- dockings and interactions of a series of aliphatic and aromatic nitriles are modelled and the differences are reported; Pseudonocardia thermophila [Peplowski 2007]
- dockings of the substrates and products to the crystal structure 1IRE, overview; Pseudonocardia thermophila [Peplowski 2008]
- hanging drop method, X-ray diffraction, resolution: 1.3 A, ferric ion coordinating residues; Rhodococcus erythropolis [Song 2007a]
- hanging drop vapor diffusion method, X-ray crystal structures of the alphaH80A/alphaH81A, alphaH80W/alphaH81W, and alphaR157A mutant CtNHase enzymes are solved to 2.0, 2.8, and 2.5 A resolutions, respectively; Comamonas testosteroni [Martinez 2015]
- hanging-drop vapor diffusion method, N-771 strain; Rhodococcus sp. [Nagamune 1991]
- in complex with n-butyric acid; Pseudonocardia thermophila [Tastan Bishop 2006]
- in presence of MgCl2; Bacillus sp. (in: Bacteria) [Tsekoa 2004]
- PaNit without ligands, and with an acetate ion bound in the active site, or with a bromide ion in the active site, by hanging drop vapour diffusion method from 35% PEG 550MME, 0.2 M MgCl2 or Mg(CH3COOH)2 and 0.2 M Tris-HCl, pH 7.5, X-ray diffraction structure determination and analysis at 1.57-1.83 A resolution; Pyrococcus abyssi [Raczynska 2011]
- purified recombinant apoenzyme and mutant enzymes, sitting drop vapor diffusion method, 8 mg/ml protein, with a reservoir solution containing 1.4 M tri-sodium citrate, and 0.1 M HEPES-NaOH, pH 7.5, 5°C, crystals of a complex with n-butyric acid are prepared by soaking a native crystal in a reservoir solution containing 15 mM n-butyric acid for 3 h, X-ray diffraction structure determination and analysis at 1.63-2.0 A resolution, molecular replacement and modeling; Pseudonocardia thermophila [Miyanaga 2004]
- purified recombinant enzyme, free or in complex with inhibitors 1-butaneboronic acid and phenylboronic acid, X-ray diffraction structure determination and analysis at 1.2-1.9 A resolution; Pseudonocardia thermophila [Martinez 2014]
- purified recombinant enzyme, sitting drop vapor diffusion method, 8 mg/ml protein, with a reservoir solution containing 1.4 M tri-sodium citrate, and 0.1 M HEPES-NaOH, pH 7.5, 5°C, X-ray diffraction structure determination and analysis at 1.8 A resolution, molecular replacement and modeling; Pseudonocardia thermophila [Miyanaga 2001]
- purified recombinant wild-type and mutant enzymes, hanging drop vapour diffusion method, 25°C, from 20 mg/mL ppNHase and a reservoir containing 22% polyacrylic acid sodium salt 5100, 100 mM HEPES, pH 7.5, 20 mM magnesium chloride, and 4% acetone, single crystals are transferred to 17.6% polyacrylic acid sodium salt 5100 and 20% glycerol in 100 mM HEPES, pH 7.5, as cryoprotectant, X-ray diffraction structure determination and analysis; Pseudomonas putida [Brodkin 2011]
- wild type and mutant enzymes S113A and Y72F, hanging drop vapor diffusion method, using 20% (w/v) PEG8000, 0.10 M Tris-HCl, pH 7.5, 0.3 M MgCl2; Rhodococcus erythropolis [Yamanaka 2010]
- x-ray diffraction, special focus on iron center vicinity and hydrogen bond network, similar structures of wild type and alphaQ90N mutant enzyme in nitrosylated state, resolution: 1.43 A; Rhodococcus sp. [Takarada 2006]

Cloning:
- chaperone GroEL2 is co-expressed with nitrile hydratase (NHase) in Escherichia coli in three ways: (a) monocistronic expression with one T7 promoter, (b) bicistronic expression with double T7 promoters, and (c) fusion expression with one T7 promoter driving the NHase-GroEL2 chimera. The NHase-GroEL2 chimera is the most successful expression strategy. Maximal nitrile hydratase activity is enhanced by 63.6% compared with the single NHase control; Rhodococcus ruber [Chen 2018]
- co-expression of recombinant strains YHJ-1 to YHJ-4 with plasmids encoding the chaperons pG-KJE8, pGro7, pKJE7, pG-Tf2 and pTf16; Rhodococcus erythropolis [Song 2007c]
- Co-substituted NHase produced in Escherichia coli grown in Co supplemented medium; Rhodococcus sp. [Nojiri 1999]
- expressed in Escherichia coli BL21(DE3) cells; Rhodococcus equi, Rhodococcus ruber, Aeribacillus pallidus, Rhodopseudomonas palustris [Rzeznicka 2010, Ma 2010, Chiyanzu 2010, Black 2010]
- expression in Escherichia coli; Rhodococcus sp., Comamonas testosteroni, Pseudomonas chlororaphis, Rhodococcus rhodochrous [Murakami 2000, Stevens 2003, Yamada 1996, Nojiri 1999, Kobayashi 1998, Cheng 2018a, Cheng 2018b]
- expression in Escherichia coli BL21(DE3); Comamonas testosteroni [Martinez 2015]
- expression in Escherichia coli rosetta; Sinorhizobium meliloti [Sun 2016b]
- expression in Escherichia coli, NovaBlue, series of recombinant plasmids with genes encoding NHase (nha1: alpha subunit and nha2: beta subunit) and P44k protein (nha3), different positions and combinations; Rhodococcus erythropolis [Song 2007c]
- expression in Escherichia coli, strain BL21(DE3); Pseudomonas putida [Wu 1997]
- expression of His-tagged wild-type enzyme and peptide fused enzyme variants in Escherichia coli strain BL21(DE3); Pseudomonas putida [Liu 2014]
- expression of wild-type and mutant enzymes in Escherichia coli strain BL21(DE3); Pseudomonas putida [Brodkin 2011]
- expression of wild-type and mutant enzymes in Escherichia coli strain JM109; Pseudonocardia thermophila [Miyanaga 2004]
- gene nit-30, DNA and amino acid sequence determination and analysis, overexpression in Escherichia coli strain Bl21(DE3); Pyrococcus abyssi [Raczynska 2011]
- gene nthAB, DNA and amino acid sequence determination, analysis, and comparison, phylogenetic analysis and tree, expression of C-terminally His6-tagged enzyme in Escherichia coli strain BL21(DE3); Pseudomonas sp. [Duca 2014]
- gene Pput_2728, gene cluster and phylogenetic analysis, functional expression of His6-tagged subunits in Escherichia coli strain BL21(DE3) by assisting of a putative activator gene adjacent to beta-subunit region. Maximal enzyme activity is obtained when the structural and activator genes are transcribed as one unit in plasmid pCDFDuet-1 at 18°C. The expressed product does not show any NHase activity when the downstream activator gene is ignored, and the product completely exists in insoluble inclusion body; Pseudomonas putida [Pei 2014]
- gene Pput_2729, gene cluster and phylogenetic analysis, functional expression of His6-tagged subunits in Escherichia coli strain BL21(DE3) by assisting of a putative activator gene adjacent to beta-subunit region. Maximal enzyme activity is obtained when the structural and activator genes are transcribed as one unit in plasmid pCDFDuet-1 at 18°C. The expressed product does not show any NHase activity when the downstream activator gene is ignored, and the product completely exists in insoluble inclusion body; Pseudomonas putida [Pei 2014]
- genes nhpA and nhpB encoding the alpha and beta subunits of NHase, transcriptional regulation of the nitrile hydratase gene cluster, the NHase gene cluster comprises seven genes: oxdA, amiA, nhpA, nhpB, nhpC, nhpS, and acsA, nhpR codes for a positive transcriptional regulator in the NHase gene cluster, overview; Pseudomonas chlororaphis [Sakashita 2008]
- genes toyJKL and toyJ, recombinant expression of N-terminally His6-tagged trimeric and monomeric subunits in Escherichia coli; Streptomyces rimosus [Nelp 2014]
- genetic organization of wild-type and chimeric mutant enzymes, expression of wild-type and recombinant chimeric mutants in Escherichia coli strain JM109; Pseudomonas putida, Comamonas testosteroni, Pseudonocardia thermophila [Cui 2014]
- genomic organization and phylogenetic analysis, sequence comparison, overview; Monosiga brevicollis [Foerstner 2008]
- heterologously expressed in Escherichia coli. The resulting enzyme expressed as a single polypeptide with fused alpha- and beta-subunits linked by a seventeen-histidine region. The enzyme contains its full complement of Co(III) and is fully functional without the coexpression of an activator protein or Escherichia coli GroES/EL molecular chaperones; Monosiga brevicollis [Martinez 2017]
- high molecular mass-NHase and low molecular mass-NHase genes cloned into Escherichia coli; Rhodococcus rhodochrous [Kobayashi 1991, Yamada 1996]
- mutant enzymes are expressed in Escherichia coli HMS174(DE3)pLysS cells; Rhodococcus erythropolis [Yamanaka 2010]
- nitrile hydratase from Comamonas testosteroni is expressed in Escherichia coli, strain TG1, overexpressed chaperonin system; Comamonas testosteroni [Sari 2007]
- Nocardia sp.(strain YS-2002) NHase gene with modified start codon in alpha subunit is overexpressed in Escherichia coli, strain BL21(DE3); Nocardia sp. [Yu 2006]
- overexpressed in Escherichia coli by codon-optimization, engineering of Ribosome Binding Site and spacer sequences; Rhodococcus rhodochrous [Lan 2017]
- recombinant expression in Escherichia coli strain HB101 from vector pUC18. The recombinant enzyme shows almost the same specific activity and other properties as the native enzyme; Pseudonocardia thermophila [Miyanaga 2001]
- recombinant expression of His-tagged enzyme in Escherichia coli strain BL21(DE3); Rhodococcus equi [Gumataotao 2013]
- separate expression of L-NHase, NhlAE, an the NhhA-NhlE hybrid mediator complex in Rhodococcus rhodochrous strain ATCC12674 and Rhodococcus fascians DSM43985. Necessity of gene nhhG for functional H-NHase expression; Rhodococcus rhodochrous [Zhou 2010]
- the nhhBAG gene of Rhodococcus rhodochrous M33 that encodes nitrile hydratase is cloned and expressed in Corynebacterium glutamicum under the control of an ilvC promoter. To overexpress the nitrile hydratase, five types of plasmid variants are constructed by introducing mutations into 80 nucleotides near the translational initiation region of nhhB. Of them, pNBM4 with seven mutations shows the highest NHase activity, exhibiting higher expression levels of NhhB and NhhA than wild-type pNBW33, mainly owing to decreased secondary-structure stability and an introduction of a conserved Shine-Dalgarno sequence in the translational initiation region. In a fed-batch culture of recombinant Corynebacterium cells harboring pNBM4, the cell density reaches 53.4 g dry cell weight/l within 18 h, and the specific and total enzyme activities are estimated to be 0.0373 mM/min/mg dry cell weight and 1.992 mM/min/ml, respectively; Rhodococcus rhodochrous [Kang 2014]
- the nitrile hydratase (NHaseK, consisting of alpha- and beta-subunits) genes and the putative activator (17K) gene adjacent to the beta subunit region are cloned from Klebsiella oxytoca KCTC 1686. 17K is essential for the functional expression of recombinant NHaseK in Escherichia coli. The expression level of 17K is very low when the 17K gene and NHaseK structural genes are expressed as a gene cluster in Escherichia coli BL21(DE3). To improve the 17K expression level and NHaseK activity, the expression cassette is redesigned by placing the 17K gene and NHaseK structural genes under the control of different promoters in the pETDuet-1 expression vector, co-expressing the 17K gene with the gene cluster in a double plasmid or a single plasmid with a double promoter, and introducing an efficient Shine-Dalgarno sequence 5' to the 17K gene. The specific activity of NHaseK is improved when 17K is co-expressed with the gene cluster, whereas the production of NHaseK protein decreases. The maximum activity is achieved when an efficient Shine-Dalgarno sequence is introduced 5' to the 17K gene. The expression level of 17K is significantly improved and the expression level of NHaseK does not decrease significantly; Klebsiella oxytoca [Guo 2015]
- YHJ-1, Escherichia coli strain BL21(DE3) with plasmid pYHJ1 (alphabeta+P44k); Rhodococcus erythropolis [Song 2007c]
- YHJ-2, Escherichia coli strain BL21(DE3) with plasmid pYHJ2 (alpha+betaP44k); Rhodococcus erythropolis [Song 2007c]
- YHJ-3, Escherichia coli strain BL21(DE3) with plasmid pYHJ3 (alphabeta); Rhodococcus erythropolis [Song 2007c]
- YHJ-4, Escherichia coli strain BL21(DE3) with plasmid pYHJ4 (alpha+beta); Rhodococcus erythropolis [Song 2007c]
- YHJ-5, Escherichia coli strain BL21(DE3) co-expressing plasmids pYHJ3/pYHJ5 (P44k); Rhodococcus erythropolis [Song 2007c]
- YHJ-6, Escherichia coli strain BL21(DE3) co-expressing plasmids pYHJ4/pYHJ5; Rhodococcus erythropolis [Song 2007c]

References:
[Asano 1982] Asano, Y.; Fujishiro, K.; Tani, Y.; Yamada, H. Aliphatic nitrile hydratase from Arthrobacter sp. J-1. Purification and characterization (1982), Agric. Biol. Chem., 46, 1165-1174.
[Nakajima 1987] Nakajima, Y.; Doi, T.; Satoh, Y.; Fujiwara, A.; Watanabe, I. Photoactivation of nitrile hydratase in Cornebacterium sp. N-774 (1987), Chem. Lett., 9, 1767-1770.
[Kobayashi 1991] Kobayashi, M.; Nishiyama, M.; Nagasawa, T.; Horinouchi, S.; Beppu, T.; Yamada, H. Cloning, nucleotide sequence and expression in Escherichia coli of two cobalt-containing nitrile hydratase genes from Rhodococcus rhodochrous J1 (1991), Biochim. Biophys. Acta, 1129, 23-33.
[Nagamune 1991] Nagamune, T.; Honda, J.; Cho, W-D.; Kamiya, N.; Teratani, Y.; Hirata, A.; Sasabe, H.; Endo, I. Crystallization of a photosensitive nitrile hydratase from Rhodococcus sp. N-771 (1991), J. Mol. Biol., 220, 221-222.
[Kaakeh 1991] Kaakeh, M.R.; Legras, J.L.; Duran, R.; Chion, Ch.K.N.C.K.; Arnaud, A.; Galzy, P. Purification and properties of the nitrile hydratase of a new strain of Rhodococcus sp. (1991), Zentralbl. Mikrobiol., 146, 89-98.
[Tani 1989] Tani, Y.; Kurihara, M.; Nishise, H. Characterization of nitrile hydratase and amidase, which are responsible for the conversion of dinitriles to mononitriles from Corynebacterium sp. (1989), Agric. Biol. Chem., 53, 3151-3158.
[Nagasawa 1991] Nagasawa, T.; Takeuchi, K.; Yamada, H. Characterization of a new cobalt-containing nitrile hydratase purified from urea-induced cells of Rhodococcus rhodochrous J1 (1991), Eur. J. Biochem., 196, 581-589.
[Nagasawa 1987b] Nagasawa, T.; Nanba, H.; Ryuno, K.; Takeuchi, K.; Yamada, H. Nitrile hydratase of Pseudomonas chlororaphis B23. Purification and characterization (1987), Eur. J. Biochem., 162, 691-698.
[Murakami 2000] Murakami, T.; Nojiri, M.; Nakayama, H.; Odaka, M.; Yohda, M.; Dohmae, N.; Takio, K.; Nagamune, T.; Endo, I. Post-translational modification is essential for catalytic activity of nitrile hydratase (2000), Protein Sci., 9, 1024-1030.
[Stevens 2003] Stevens, J.M.; Rao Saroja, N.; Jaouen, M.; Belghazi, M.; Schmitter, J-M.; Mansuy, D.; Artaud, I.; Sari, M-A. Chaperone-assisted expression, purification, and characterization of recombinant nitrile hydratase NI1 from Comamonas testosteroni (2003), Protein Expr. Purif., 29, 70-76.
[Yamada 1996] Yamada, H.; Kobayashi, M. Nitrile hydratase and its application to industrial production of acrylamide (1996), Biosci. Biotechnol. Biochem., 60, 1391-1400.
[Nojiri 1999] Nojiri, M.; Yohda, M.; Odaka, M.; Matsushita, Y.; Tsujimura, M.; Yoshida, T.; Dohmae, N.; Takio, K.; Endo, I. Functional expression of nitrile hydratase in Escherichia coli: requirement of a nitrile hydratase activator and post-translational modification of a ligand cysteine (1999), J. Biochem., 125, 696-704.
[Kobayashi 1996] Kobayashi, M.; Fujita, T.; Shimizu, S. Hyperinduction of nitrile hydratase acting on indole-3-acetonitrile in Agrobacterium tumefaciens (1996), Appl. Microbiol. Biotechnol., 45, 176-181.
[Wu 1997] Wu, S.; Fallon, R.D.; Payne, M.S. Over-production of stereoselective nitrile hydratase from Pseudomonas putida 5B in Escherichia coli: activity requires a novel downstream protein (1997), Appl. Microbiol. Biotechnol., 48, 704-708.
[Pereira 1998] Pereira, R.A.; Graham, D.; Rainey, F.A.; Cowan, D.A. A novel thermostable nitrile hydratase (1998), Extremophiles, 2, 347-357.
[Kobayashi 1998] Kobayashi, M.; Shimizu, S. Metalloenzyme nitrile hydratase: structure, regulation, and application to biotechnology (1998), Nat. Biotechnol., 16, 733-736.
[Miyanaga 2004] Miyanaga, A.; Fushinobu, S.; Ito, K.; Shoun, H.; Wakagi, T. Mutational and structural analysis of cobalt-containing nitrile hydratase on substrate and metal binding (2004), Eur. J. Biochem., 271, 429-438.
[Kohyama 2006] Kohyama, E.; Yoshimura, A.; Aoshima, D.; Yoshida, T.; Kawamoto, H.; Nagasawa, T. Convenient treatment of acetonitrile-containing wastes using the tandem combination of nitrile hydratase and amidase-producing microorganisms (2006), Appl. Microbiol. Biotechnol., 72, 600-606.
[Tastan Bishop 2006] Tastan Bishop, A.O.; Sewell, T. A new approach to possible substrate binding mechanisms for nitrile hydratase (2006), Biochem. Biophys. Res. Commun., 343, 319-325.
[Precigou 2004] Precigou, S.; Wieser, M.; Pommares, P.; Goulas, P.; Duran, R. Rhodococcus pyridinovorans MW3, a bacterium producing a nitrile hydratase (2004), Biotechnol. Lett., 26, 1379-1384.
[Kashiwagi 2004] Kashiwagi, M.; Fuhshuku, K.I.; Sugai, T. Control of the nitrile-hydrolyzing enzyme activity in Rhodococcus rhodochrous IFO 15564: preferential action of nitrile hydratase and amidase depending on the reaction condition factors and its application to the one-pot preparation of amides from aldehydes (2004), J. Mol. Catal. B, 29, 249-258.
[Tsekoa 2004] Tsekoa, T.L.; Sayed, M.F.; Cameron, R.A.; Sewell, B.T.; Cowan, D.A. Purification, crystallization and preliminary X-ray diffraction analysis of thermostable nitrile hydratase (2004), South Afr. J. Sci., 100, 488-490.
[Wang 2006] Wang, Y.J.; Zheng, Y.G.; Zheng, R.C.; Shen, Y.C. Stability study on the nitrile hydratase of Nocardia sp. 108: From resting cells to crude enzyme preparation (2006), Appl. Biochem. Microbiol., 42, 384-387.
[Song 2007a] Song, L.; Wang, M.; Shi, J.; Xue, Z.; Wang, M.X.; Qian, S. High resolution X-ray molecular structure of the nitrile hydratase from Rhodococcus erythropolis AJ270 reveals posttranslational oxidation of two cysteines into sulfinic acids and a novel biocatalytic nitrile hydration mechanism (2007), Biochem. Biophys. Res. Commun., 362, 319-324.
[Takarada 2006] Takarada, H.; Kawano, Y.; Hashimoto, K.; Nakayama, H.; Ueda, S.; Yohda, M.; Kamiya, N.; Dohmae, N.; Maeda, M.; Odaka, M. Mutational study on alphaGln90 of Fe-type nitrile hydratase from Rhodococcus sp. N771 (2006), Biosci. Biotechnol. Biochem., 70, 881-889.
[Song 2007b] Song, L.; Wang, M.; Yang, X.; Qian, S. Purification and characterization of the enantioselective nitrile hydratase from Rhodococcus sp. AJ270 (2007), Biotechnol. J., 2, 717-724.
[Song 2007c] Song, L.; Yuan, H.J.; Coffey, L.; Doran, J.; Wang, M.X.; Qian, S.; OReilly, C. Efficient expression in E. coli of an enantioselective nitrile hydratase from Rhodococcus erythropolis (2007), Biotechnol. Lett., 30, 755-762.
[Sari 2007] Sari, M.A.; Jaouen, M.; Saroja, N.R.; Artaud, I. Influence of cobalt substitution on the activity of iron-type nitrile hydratase: are cobalt type nitrile hydratases regulated by carbon monoxide? (2007), J. Inorg. Biochem., 101, 614-622.
[Yu 2006] Yu, H.; Shi, Y.; Luo, H.; Tian, Z.; Zhu, Y.; Shen, Z. An over expression and high efficient mutation system of a cobalt-containing nitrile hydratase (2006), J. Mol. Catal. B, 43, 80-85.
[Peplowski 2007] Peplowski, L.; Kubiak, K.; Nowak, W. Insights into catalytic activity of industrial enzyme Co-nitrile hydratase. Docking studies of nitriles and amides (2007), J. Mol. Model., 13, 725-730.
[Kubiak 2008] Kubiak, K.; Nowak, W. Molecular dynamics simulations of the photoactive protein nitrile hydratase (2008), Biophys. J., 94, 3824-3838.
[Peplowski 2008] Peplowski, L.; Kubiak, K.; Nowak, W. Mechanical aspects of nitrile hydratase enzymatic activity. Steered molecular dynamics simulations of Pseudonocardia thermophila JCM 3095 (2008), Chem. Phys. Lett., 467, 144-149.
[van Pelt 2008] van Pelt, S.; Quignard, S.; Kubac, D.; Sorokin, D.Y.; van Rantwijk, F.; Sheldon, R.A. Nitrile hydratase CLEAs: The immobilization and stabilization of an industrially important enzyme (2008), Green Chem., 10, 395-400.
[Sakashita 2008] Sakashita, T.; Hashimoto, Y.; Oinuma, K.; Kobayashi, M. Transcriptional regulation of the nitrile hydratase gene cluster in Pseudomonas chlororaphis B23 (2008), J. Bacteriol., 190, 4210-4217.
[Choi 2008] Choi, Y.H.; Uhm, K.; Kim, H. Biochemical characterization of Rhodococcus erythropolis N'4 nitrile hydratase acting on 4-chloro-3-hydroxybutyronitrile (2008), J. Mol. Catal. B, 55, 157-163.
[Foerstner 2008] Foerstner, K.U.; Doerks, T.; Muller, J.; Raes, J.; Bork, P. A nitrile hydratase in the eukaryote Monosiga brevicollis (2008), PLoS ONE, 3, e3976.
[Van Pelt 2009] Van Pelt, S.; Van Rantwijk, F.; Sheldon, R. Synthesis of aliphatic (S)-alpha-hydroxycarboxylic amides using a one-pot bienzymatic cascade of immobilised oxynitrilase and nitrile hydratase (2009), Adv. Synth. Catal., 351, 397-404.
[Rzeznicka 2010] Rzeznicka, K.; Schaetzle, S.; Boettcher, D.; Klein, J.; Bornscheuer, U.T. Cloning and functional expression of a nitrile hydratase (NHase) from Rhodococcus equi TG328-2 in Escherichia coli, its purification and biochemical characterisation (2010), Appl. Microbiol. Biotechnol., 85, 1417-1425.
[Ma 2010] Ma, Y.; Yu, H.; Pan, W.; Liu, C.; Zhang, S.; Shen, Z. Identification of nitrile hydratase-producing Rhodococcus ruber TH and characterization of an amiE-negative mutant (2010), Biores. Technol., 101, 285-291.
[Yamanaka 2010] Yamanaka, Y.; Hashimoto, K.; Ohtaki, A.; Noguchi, K.; Yohda, M.; Odaka, M. Kinetic and structural studies on roles of the serine ligand and a strictly conserved tyrosine residue in nitrile hydratase (2010), J. Biol. Inorg. Chem., 15, 655-665.
[Chiyanzu 2010] Chiyanzu, I.; Cowan, D.; Burton, S. Immobilization of Geobacillus pallidus RAPc8 nitrile hydratase (NHase) reduces substrate inhibition and enhances thermostability (2010), J. Mol. Catal. B, 63, 109-115.
[Black 2010] Black, G.; Gregson, T.; McPake, C.; Perry, J.; Zhang, M. Biotransformation of nitriles using the solvent-tolerant nitrile hydratase from Rhodopseudomonas palustris CGA009 (2010), Tetrahedron Lett., 51, 1639-1641.
[Zhou 2010] Zhou, Z.; Hashimoto, Y.; Cui, T.; Washizawa, Y.; Mino, H.; Kobayashi, M. Unique biogenesis of high-molecular mass multimeric metalloenzyme nitrile hydratase: intermediates and a proposed mechanism for self-subunit swapping maturation (2010), Biochemistry, 49, 9638-9648.
[Brodkin 2011] Brodkin, H.R.; Novak, W.R.; Milne, A.C.; DAquino, J.A.; Karabacak, N.M.; Goldberg, I.G.; Agar, J.N.; Payne, M.S.; Petsko, G.A.; Ondrechen, M.J.; Ringe, D. Evidence of the participation of remote residues in the catalytic activity of Co-type nitrile hydratase from Pseudomonas putida (2011), Biochemistry, 50, 4923-4935.
[Raczynska 2011] Raczynska, J.E.; Vorgias, C.E.; Antranikian, G.; Rypniewski, W. Crystallographic analysis of a thermoactive nitrilase (2011), J. Struct. Biol., 173, 294-302.
[Zhang 2013] Zhang, Y.; Zeng, Z.; Zeng, G.; Liu, X.; Chen, M.; Liu, L.; Liu, Z.; Xie, G. Enzyme-substrate binding landscapes in the process of nitrile biodegradation mediated by nitrile hydratase and amidase (2013), Appl. Biochem. Biotechnol., 170, 1614-1623.
[Duca 2014] Duca, D.; Rose, D.R.; Glick, B.R. Characterization of a nitrilase and a nitrile hydratase from Pseudomonas sp. UW4 that converts indole-3-acetonitrile to produce indole-3-acetic acid (2014), Appl. Environ. Microbiol., 80, 4640-4649.
[Miyanaga 2001] Miyanaga, A.; Fushinobu,S.; Ito, K.; Wakagi, T. Crystal structure of cobalt-containing nitrile hydratase (2001), Biochem. Biophys. Res. Commun., 288, 1169-1174.
[Cui 2014] Cui, Y.; Cui, W.; Liu, Z.; Zhou, L.; Kobayashi, M.; Zhou, Z. Improvement of stability of nitrile hydratase via protein fragment swapping (2014), Biochem. Biophys. Res. Commun., 450, 401-408.
[Nelp 2014] Nelp, M.T.; Astashkin, A.V.; Breci, L.A.; McCarty, R.M.; Bandarian, V. The alpha subunit of nitrile hydratase is sufficient for catalytic activity and post-translational modification (2014), Biochemistry, 53, 3990-3994.
[Martinez 2014] Martinez, S.; Wu, R.; Sanishvili, R.; Liu, D.; Holz, R. The active site sulfenic acid ligand in nitrile hydratases can function as a nucleophile (2014), J. Am. Chem. Soc., 136, 1186-1189.
[Gumataotao 2013] Gumataotao, N.; Kuhn, M.L.; Hajnas, N.; Holz, R.C. Identification of an active site-bound nitrile hydratase intermediate through single turnover stopped-flow spectroscopy (2013), J. Biol. Chem., 288, 15532-15536.
[Liu 2014] Liu, Y.; Cui, W.; Liu, Z.; Cui, Y.; Xia, Y.; Kobayashi, M.; Zhou, Z. Enhancement of thermo-stability and product tolerance of Pseudomonas putida nitrile hydratase by fusing with self-assembling peptide (2014), J. Biosci. Bioeng., 118, 249-252.
[Chen 2012] Chen, J.; Yu, H.; Liu, C.; Liu, J.; Shen, Z. Improving stability of nitrile hydratase by bridging the salt-bridges in specific thermal-sensitive regions (2012), J. Biotechnol., 164, 354-362.
[Pei 2014] Pei, X.; Yang, L.; Xu, G.; Wang, Q.; Wu, J. Discovery of a new Fe-type nitrile hydratase efficiently hydrating aliphatic and aromatic nitriles by genome mining (2014), J. Mol. Catal. B, 99, 26-33.
[Kang 2014] Kang, M.S.; Han, S.S.; Kim, M.Y.; Kim, B.Y.; Huh, J.P.; Kim, H.S.; Lee, J.H. High-level expression in Corynebacterium glutamicum of nitrile hydratase from Rhodococcus rhodochrous for acrylamide production (2014), Appl. Microbiol. Biotechnol., 98, 4379-4387 .
[Martinez 2017] Martinez, S.; Yang, X.; Bennett, B.; Holz, R.C. A cobalt-containing eukaryotic nitrile hydratase (2017), Biochim. Biophys. Acta, 1865, 107-112 .
[Cheng 2018a] Cheng, Z.; Peplowski, L.; Cui, W.; Xia, Y.; Liu, Z.; Zhang, J.; Kobayashi, M.; Zhou, Z. Identification of key residues modulating the stereoselectivity of nitrile hydratase toward rac-mandelonitrile by semi-rational engineering (2018), Biotechnol. Bioeng., 115, 524-535 .
[Guo 2015] Guo, F.; Wu, J.; Yang, L.; Xu, G. Overexpression of a nitrile hydratase from Klebsiella oxytoca KCTC 1686 in Escherichia coli and its biochemical characterization (2015), Biotechnol. Bioprocess Eng., 20, 995-1004 .
[Chen 2018] Chen, Y.; Jiao, S.; Wang, M.; Chen, J.; Yu, H. A novel molecular chaperone GroEL2 from Rhodococcus ruber and its fusion chimera with nitrile hydratase for co-enhanced activity and stability (2018), Chem. Eng. Sci., 192, 235-243 .
[Xia 2018] Xia, Y.; Cui, W.; Cheng, Z.; Peplowski, L.; Liu, Z.; Kobayashi, M.; Zhou, Z. Improving the thermostability and catalytic efficiency of the subunit-fused nitrile hydratase by semi-rational engineering (2018), ChemCatChem, 10, 1370-1375 .
[Cheng 2018b] Cheng, Z.; Cui, W.; Xia, Y.; Peplowski, L.; Kobayashi, M.; Zhou, Z. Modulation of nitrile hydratase regioselectivity towards dinitriles by tailoring the substrate binding pocket residues (2018), ChemCatChem, 10, 449-458 .
[Martinez 2015] Martinez, S.; Wu, R.; Krzywda, K.; Opalka, V.; Chan, H.; Liu, D.; Holz, R.C. Analyzing the catalytic role of active site residues in the Fe-type nitrile hydratase from Comamonas testosteroni Ni1 (2015), J. Biol. Inorg. Chem., 20, 885-894 .
[Lan 2017] Lan, Y.; Zhang, X.; Liu, Z.; Zhou, L.; Shen, R.; Zhong, X.; Cui, W.; Zhou, Z. Overexpression and characterization of two types of nitrile hydratases from Rhodococcus rhodochrous J1 (2017), PLoS ONE, 12, e0179833 .
[Sun 2016b] Sun, S.; Lu, T.; Yang, W.; Guo, J.; Rui, X.; Mao, S.; Zhou, L.; Dai, Y. Characterization of a versatile nitrile hydratase of the neonicotinoid thiacloprid-degrading bacterium Ensifer meliloti CGMCC 7333 (2016), RSC Adv., 6, 15501-15508 .